1,2-di-(5Z,8Z,11Z,14Z-eicosatetraenoyl)-sn-glycero-3-phosphocholine (cpd40093) in ModelSEED biochemistry

formula C48H80NO8P, charge 0; SMILES CCCCC/C=C\C/C=C\C/C=C\C/C=C\CCCC(=O)OC[C@H](COP(=O)([O-])OCC[N+](C)(C)C)OC(=O)CCC/C=C\C/C=C\C/C=C\C/C=C\CCCCC; InChIKey LZLVZIFMYXDKCN-QJWFYWCHSA-N

Synonyms: (7R,14Z,17Z,20Z,23Z)-4-hydroxy-7-[(5Z,8Z,11Z,14Z)-icosa-5,8,11,14-tetraenoyloxy]-N,N,N-trimethyl-10-oxo-3,5,9-trioxa-4-phosphanonacosa-14,17,20,23-tetraen-1-aminium 4-oxide; 1,2-Diarachidonoyl-glycero-3-phosphocholine; 1,2-Diarachidonyl-L-alpha-glycerophosphorylcholine; 1,2-Diarachidonylphosphatidylcholine; 1,2-Diarachidyl-3-phosphatidylcholine; 1,2-diarachidonoyl-sn-glycero-3-phosphocholine; DAPC; Diarachidonoylphosphatidylcholine

ChEBI 60657

Formed in:
- 2 2-(5Z,8Z,11Z,14Z)-eicosatetraenoyl-sn-glycero-3-phosphocholine <=> Glycerophosphocholine + 1,2-di-(5Z,8Z,11Z,14Z-eicosatetraenoyl)-sn-glycero-3-phosphocholine (rxn51285)
Consumed in:
- H2O + 1,2-di-(5Z,8Z,11Z,14Z-eicosatetraenoyl)-sn-glycero-3-phosphocholine => H+ + Arachidonate + 1-(5Z,8Z,11Z,14Z-eicosatetraenoyl)-sn-glycero-3-phosphocholine (rxn51311)
- 1,2-(9Z-octadecenoyl)-sn-glycero-3-phosphoethanolamine + 1,2-di-(5Z,8Z,11Z,14Z-eicosatetraenoyl)-sn-glycero-3-phosphocholine <=> H+ + 2-(5Z,8Z,11Z,14Z)-eicosatetraenoyl-sn-glycero-3-phosphocholine + N-(5Z,8Z,11Z,14Z-eicosatetraenoyl)-1,2-di-(9Z-octadecenoyl)-sn-glycero-3-phosphoethanolamine (rxn53856)